Ortholog: calcium homeostasis modulator protein 1
KEGG ortholog K19738
Symbol: CALHM1

## Pathways
* Taste transduction (map04742)

## Functional classification
* KEGG Orthology (KO) > Brite Hierarchies > Protein families: signaling and cellular processes > Transporters
* Transporters > Other transporters > Pores ion channels

## Genes in model organisms
* Homo sapiens (human): CALHM1
* Mus musculus (house mouse): Calhm1
* Rattus norvegicus (rat): Calhm1
* Danio rerio (zebrafish): calhm1a, calhm1b

## Cross-references
* GO: 0005245
* TC: 1.A.84.1.1

## References
* Taruno A et al. CALHM1 ion channel mediates purinergic neurotransmission of sweet, bitter and umami tastes. Nature 495:223-6 (2013) doi:10.1038/nature11906
* Dreses-Werringloer U et al. A polymorphism in CALHM1 influences Ca2+ homeostasis, Abeta levels, and Alzheimer's disease risk. Cell 133:1149-61 (2008) doi:10.1016/j.cell.2008.05.048
